Possible Homo sapiens genes, matched automatically to the figure's text: TF, CAT, PDK1, MYB

Caption: (A) Generalized model of the ROS signal transduction pathway. Osmotic (B), cold (C), and salt (D) tolerance genes associated with ROS signaling network were identified from the DE genes. Log2 based RPKM value was used to create the heat map. The scale represents the relative signal intensity of RPKM values. CML, Calcium-binding protein; CBL, Calcineurin B-like protein; CIPK, CBL-interacting protein kinase; CDPK, Calcium-dependent protein kinase; CTA, Calcium-transporting ATPase; MPKC, Mitogen-activated protein kinase cascade; ZAT, Zinc finger protein; MYB, Myb transcription factor; WRKY, Wrky transcription factor; RAV, AP2/ERF and B3 domain-containing transcription repressor; MDAR, Monodehydroascorbate reductase; GR, Glutathione reductase; GLR, Glutaredoxin; AOX, Alternative oxidase; PrxR, Peroxiredoxin.
Paper: Comparative physiological and transcriptomic analyses provide integrated insight into osmotic, cold, and salt stress tolerance mechanisms in banana. Wei Hu, et al. Sci Rep. 2017;7:43007. PMC5320444, F5
Pathway figure: Comparative physiological and transcriptomic analyses provide integrated insight into osmotic, cold, and salt stress tolerance mechanisms in banana.
